MNXR175225: OxdA

Reaction: Aliphatic-Aldoximes (MNXM491177) = Aliphatic-Nitriles (MNXM491180) + H2O (WATER)
Not balanced or not checked.
Compounds:
- Aliphatic-Aldoximes (MNXM491177; seedM:cpd22324), CH3NO*, charge 1, SMILES [*]/C([H])=[N+](\[H])O[H]
- Aliphatic-Nitriles (MNXM491180; seedM:cpd22329), CN*, charge 0, SMILES [*]C#N
- H2O (WATER; mnx:WATER), H2O, charge 0, SMILES [H]O[H]
EC numbers: 4.99.1.5 (Transferred entry: 4.8.1.2)

The same reaction in each source database:
- ModelSEED rxn18963 (OxdA; 4.99.1.5-RXN.c; aliphatic aldoxime dehydratase; aliphatic aldoxime hydro-lyase; aliphatic aldoxime hydro-lyase (aliphatic-nitrile-forming)): Aliphatic-Aldoximes = H2O + Aliphatic-Nitriles
